Cnga2 (MGI:MGI:108040)
GO-CAM causal activity model. Organism: Mus musculus.

Annotated activities:
- Cnga2 acts causally upstream of or within sensory perception of smell [mutant phenotype: PMID 21516098]
- Cnga2 has monoatomic ion channel activity [mutant phenotype: PMID 10798394]